# Fumagillin beta-trans-bergamotene synthase af520 (gene AF520, UniProt M4VQY9, HMDBP12157); also called Fumagillin biosynthesis terpene cyclase, Fma-TC

Organism: Aspergillus fumigatus Af293
EC: 4.2.3.211
Specific function: Beta-trans-bergamotene synthase; part of the gene cluster that mediates the biosynthesis of fumagillin, a meroterpenoid that has numerous biological activities including irreversible inhibition of human type 2 methionine aminopeptidase (METAP2) (PubMed:23488861, PubMed:24568283). The pathway begins with the conversion of farnesyl pyrophosphate (FPP) to beta-trans-bergamotene by the membrane-bound beta-trans-bergamotene synthase af520 (PubMed:23488861). The initial oxidation of beta-trans-bergamotene by the multifunctional cytochrome P450 monooxygenase af510 involves C-H hydroxylation at the bridgehead C5 position to yield 5R-hydroxyl-beta-trans-bergamotene (PubMed:24568283). Subsequently, a four electron oxidation initiated at C-9 coupled to cleavage of the cyclobutane C5-C8 bond of the bicyclo[3.1.1] core yields the epoxyketone intermediate 5-keto-cordycol (PubMed:24568283). An additional epoxidation reaction also catalyzed by af510 then furnishes the characteristic bisepoxide ketone 5-keto-demethoxyfumagillol (PubMed:24568283). 5-keto-demethoxyfumagillol is then subjected to successive C-6 hydroxylation and O-methylation by the dioxygenase af480 and O-methyltransferase af390-400, respectively, to yield 5-keto-fumagillol, which is then stereoselectively reduced by the keto-reductase af490 to 5R-hydroxy-seco-sesquiterpene (PubMed:24568283). The next step is the polyketide transferase af380-catalyzed transfer of a dodecapentaenoyl group synthesized by the polyketide synthase af370 onto 5R-hydroxy-seco-sesquiterpene which leads to the production of prefumagillin (PubMed:24568283). Finally, oxidative cleavage by the monooxygenase af470 converts prefumagillin to fumagillin (PubMed:24568283).
Domains: UbiA (PF01040)

## Pathways
terpenoid biosynthesis

## Associated metabolites
fumagillin; Cyclobutane

## Gene Ontology
Biological process: fumagillin biosynthetic process; terpenoid biosynthetic process
Cellular component: integral to membrane
Molecular function: transferase activity, transferring alkyl or aryl (other than methyl) groups; lyase activity

## References
PMID 12075057, PMID 24568283, PMID 16372009, PMID 14913169, PMID 9177176, PMID 18209961, PMID 23488861, PMID 24116213, PMID 24082142